Operon: ygfI
Species: Escherichia coli K-12 MG1655
Database: RegulonDB 14.5
Location: 3066277-3067173, reverse strand
Promoter sequences: the transcription start is the capital letter

Genes in order:
1. srsR (b2921): DNA-binding transcriptional activator YgfI

Transcription units:
- srsR; repressed by Nac. Weak evidence.
